A pathway curated in 1 organisms.

Members:
- 2,3-dihydro-2,3-dihydroxybenzoate dehydrogenase (EC 1.3.1.28), 1 protein: (2S,3S)-2,3-dihydroxy-2,3-dihydrobenzoate + NAD(+) = 2,3-dihydroxybenzoate + NADH + H(+)
- Isochorismatase (EC 3.3.2.1), 1 protein: isochorismate + H2O = (2S,3S)-2,3-dihydroxy-2,3-dihydrobenzoate + pyruvate
- Isochorismate synthase DhbC (EC 5.4.4.2), 1 protein: chorismate = isochorismate
- 2,3-dihydroxybenzoate-AMP ligase (EC 6.2.1.71), 1 protein: 2,3-dihydroxybenzoate + holo-[ACP] + ATP = 2,3-dihydroxybenzoyl-[ACP] + AMP + diphosphate
- Dimodular nonribosomal peptide synthase (EC 6.2.1.66, 6.2.1.70), 1 protein: holo-[peptidyl-carrier protein] + L-threonine + ATP = L-threonyl-[peptidyl-carrier protein] + AMP + diphosphate; holo-[peptidyl-carrier protein] + glycine + ATP = glycyl-[peptidyl-carrier protein] + AMP + diphosphate

Pathway: bacillibactin biosynthesis (siderophore biosynthesis).
